Caption: Overview of isoprenoid metabolic pathways localized to the cytosol and to plastids in plants, with an emphasis on the metabolism of chlorophylls, carotenoids, and sterols. The symbol for anabolic reactions is a solid arrow, and catabolic reactions are indicated by arrows with dotted lines. Open arrows depict multiple enzymatic steps, and key metabolites are boxed. Known enzymes involved in isoprenoid metabolism are numbered, and question marks indicate steps for which an enzymatic activity has not yet been demonstrated. Evidence for the branching of the plastidial MVA-independent pathway to yield IPP and dimethylallyl diphosphate independently has recently been reported (). The following enzymes are represented: 1, 1-deoxy-d-xylulose 5-phosphate synthase; 2, DXR; 3, 2-C-methyl-d-erythritol 4-phosphate cytidyltransferase; 4, 4-(cytidine 5′-diphospho)-2-C-methyl-d-erythritol kinase; 5, 2,4-C-methyl-d-erythritol cyclodiphosphate synthase; 6, 1-hydroxy-2-methyl-2-(E)-butenyl-4-phosphate synthase; 7, 1-hydroxy-2-methyl-2-(E)-butenyl-4-phosphate reductase; 8, acetoacetyl-CoA thiolase; 9, 3-hydroxy-3-methylglutaryl-CoA synthase; 10, HMGR; 11, MVA kinase; 12, phospho-MVA kinase; 13, MVA diphosphate decarboxylase; 14, IPP: dimethylallyl diphosphate isomerase; 15, geranyl diphosphate synthase; 16, farnesyl diphosphate synthase; 17, geranylgeranyl diphosphate synthase; 18, geranylgeranyl reductase; 19, phytoene synthase; 20, phytoene desaturase; 21, ζ-carotene desaturase; 22, lycopene β-cyclase; 23, lycopene ε-cyclase; 24, β-carotene hydroxylase; 25, zeaxanthin epoxidase; 26, violaxanthin de-epoxidase; 27, epoxycarotenoid (neoxanthin) cleavage enzyme; 28, abscisic aldehyde oxidase; 29, glutamyl tRNA synthetase; 30, glutamyl tRNA reductase; 31, glutamate 1-semialdehyde aminotransferase; 32, aminolevulinate dehydratase; 33, porphobilinogen deaminase; 34, uroporphyrinogen synthase; 35, uroporphyrinogen decarboxylase; 36, coproporphyrinogen III oxidase; 37, protoporphyrinogen IX oxidase; 38, Mg-protoporphyrinogen IX chelatase; 39, Mg-protoporphyrinogen IX methyltransferase; 40, protoporphyrinogen cyclase (enzyme activity not yet characterized in plants); 41, protochlorophyllide reductase; 42, chlorophyll synthetase; 43, chlorophyll a oxygenase; 44, chlorophyll b reductase (gene not cloned yet); 45, chlorophyllase; 46, de-chelatase (gene not cloned yet); 47, pheophorbide a oxygenase (gene not yet cloned); 48, red chlorophyll catabolite reductase; 49, squalene synthase; 50, squalene monooxygenase; 51, cycloartenol synthase; 52, cycloartenol C24 methyltransferase; 53, 24-methylenecycloartenol C-4 methyl oxidase; 54, cycloeucalenol cycloisomerase; 55, sterol C14 reductase; 56, obtusifoliol 14-demethylase; 57, C-8,7 sterol isomerase; 58, sterol C-methyltransferase 2; 59, sterol C-4 methyl oxidase; 60, sterol C5-desaturase; 61, sterol Δ7 reductase; 62, sterol C24-reductase; and 63, sterol C22-desaturase.
Paper: Crosstalk between cytosolic and plastidial pathways of isoprenoid  biosynthesis in Arabidopsis thaliana. Oliver Laule, et al. Proc Natl Acad Sci U S A. 2003 May 27;100(11):6866-6871. PMC164538, Fig. 1
Pathway figure: Overview of isoprenoid metabolic pathways localized to the cytosol and to  plastids in plants, with an emphasis on the metabolism of chlorophylls,  carotenoids, and sterols
